Relations of Homo sapiens TREH in Comparative Toxicogenomics Database, through Pathway Commons
This database curates links between chemicals and genes. Its gene-to-gene pairs are inferred by rule, often only because both genes are linked to the same chemical, so the cited papers may not show a direct effect.

TREH is affected by CGP 52608 [PMID 28238834]; aflatoxin B1 [PMID 21641981]; aristolochic acid A [PMID 33212167]; benzo[a]pyrene [PMID 27901495, 32234424]; cortisol [PMID 2751871]; hydroquinone O-beta-D-glucopyranoside [PMID 17103032]; paracetamol [PMID 26690555]; sodium arsenite [PMID 34032870].
TREH is in a complex with RORA.